MNXR154098: Oxidation of simvastatin to 6-beta-hydroxy simvastatin

Reaction: H(+) + simvastatin + O2 + NADPH = NADP(+) + 6'-beta-hydroxy simvastatin lactone + H2O
Mass and charge balanced.
Compounds:
- H(+) (MNXM1; mnx:PROTON), H, charge 1, SMILES [H+]
- simvastatin (MNXM21753; chebi:9150), C25H38O5, charge 0, SMILES CCC(C)(C)C(=O)O[C@H]1C[C@@H](C)C=C2C=C[C@H](C)[C@H](CC[C@@H]3C[C@@H](O)CC(=O)O3)[C@H]21
- O2 (MNXM735438; chebi:15379), O2, charge 0, SMILES O=O
- NADPH (MNXM738702; chebi:57783), C21H26N7O17P3, charge -4, SMILES NC(=O)C1=CN([C@@H]2O[C@H](COP(=O)([O-])OP(=O)([O-])OC[C@H]3O[C@@H](N4C=NC5=C4N=CN=C5N)[C@H](OP(=O)([O-])[O-])[C@@H]3O)[C@@H](O)[C@H]2O)C=CC1
- NADP(+) (MNXM5; chebi:58349), C21H25N7O17P3, charge -3, SMILES NC(=O)C1=CC=C[N+]([C@@H]2O[C@H](COP(=O)([O-])OP(=O)([O-])OC[C@H]3O[C@@H](N4C=NC5=C4N=CN=C5N)[C@H](OP(=O)([O-])[O-])[C@@H]3O)[C@@H](O)[C@H]2O)=C1
- 6'-beta-hydroxy simvastatin lactone (MNXM744467; biggM:6hsmv), C25H38O6, charge 0, SMILES CCC(C)(C)C(=O)OC1CC(C)(O)C=C2C=CC(C)C(CCC3CC(O)CC(=O)O3)C21
- H2O (WATER; mnx:WATER), H2O, charge 0, SMILES [H]O[H]

The same reaction in each source database:
- BiGG 6HSMVhep (Oxidation of simvastatin to 6-beta-hydroxy simvastatin): H2O H2O + Nicotinamide adenine dinucleotide phosphate + 6'-beta-hydroxy simvastatin lactone = H+ + Nicotinamide adenine dinucleotide phosphate - reduced + O2 O2 + Simvastatin lactone form
- VMH 6HSMVhep: O2 + h + Nicotinamide adenine dinucleotide phosphate - reduced + simvastatin lactone form => Water + Nicotinamide adenine dinucleotide phosphate + 6-beta-hydroxy simvastatin lactone
